# (-)-3-exo-Hydroxycamphor
KEGG compound C22610

Reactions
(-)-Camphor + Reduced putidaredoxin + Oxygen <=> (-)-3-exo-Hydroxycamphor + Oxidized putidaredoxin + H2O (R13092, EC 1.14.15.1)
(-)-3-exo-Hydroxycamphor + NAD+ <=> (-)-Bornane-2,5-dione + NADH + H+ (R13093, EC 1.1.1.327)

Pathways
Pinene, camphor and geraniol degradation (map00907)
Microbial metabolism in diverse environments (map01120)
